Reaction: 5-(L-alanin-3-yl)-2-hydroxy-cis,cis-muconate 6-semialdehyde (MNXM1368852) + H(+) (MNXM1) = L-dopa (MNXM279) + O2 (MNXM735438)
Mass and charge balanced.
Compounds:
- 5-(L-alanin-3-yl)-2-hydroxy-cis,cis-muconate 6-semialdehyde (MNXM1368852; chebi:58227), C9H10NO6, charge -1, SMILES [NH3+][C@@H](C/C(C=O)=C/C=C(/O)C(=O)[O-])C(=O)[O-]
- H(+) (MNXM1; mnx:PROTON), H, charge 1, SMILES [H+]
- L-dopa (MNXM279; chebi:57504), C9H11NO4, charge 0, SMILES [NH3+][C@@H](CC1=CC=C(O)C(O)=C1)C(=O)[O-]
- O2 (MNXM735438; chebi:15379), O2, charge 0, SMILES O=O

The same reaction in each source database:
- KEGG: 3,4-Dihydroxy-L-phenylalanine + Oxygen <=> 5-(L-Alanin-3-yl)-2-hydroxy-cis,cis-muconate 6-semialdehyde
- MetaCyc: L-dopa + dioxygen => H+ + 2,3-seco-dopa
- Rhea: L-dopa + O2 = 5-(L-alanin-3-yl)-2-hydroxy-cis,cis-muconate 6-semialdehyde + H(+)

Names: 3,4-dihydroxy-L-phenylalanine:oxygen 2,3-oxidoreductase (recyclizing); stizolobinate synthase
EC numbers: 1.13.11.30 (stizolobinate synthase)
Source identifiers: KEGG R02076, MetaCyc STIZOLOBINATE-SYNTHASE-RXN, Rhea 18465
MetaNetX MNXR195670
